Organism: Homo sapiens
Source: miRTarBase
Content: experimentally tested microRNA to target interactions; genes are those of the organism named

Weak evidence from HITS-CLIP, PMID 19536157 (14):
- ANKS1A (ankyrin repeat and sterile alpha motif domain containing 1A)
- CDH7 (cadherin 7)
- CRTC1 (CREB regulated transcription coactivator 1)
- DDX47 (DEAD-box helicase 47)
- GRM1 (glutamate metabotropic receptor 1)
- IGDCC3 (immunoglobulin superfamily DCC subclass member 3)
- MAPK1 (mitogen-activated protein kinase 1)
- NOB1 (NIN1 (RPN12) binding protein 1 homolog)
- SACM1L (SAC1 like phosphatidylinositide phosphatase)
- SLC30A10 (solute carrier family 30 member 10)
- SLC35E2B (solute carrier family 35 member E2B)
- SYNDIG1L (synapse differentiation inducing 1 like)
- TGFBRAP1 (transforming growth factor beta receptor associated protein 1)
- TMCO1 (transmembrane and coiled-coil domains 1)

Weak evidence from HITS-CLIP, PMID 23313552 (2):
- PARD6B (par-6 family cell polarity regulator beta)
- WARS1 (tryptophanyl-tRNA synthetase 1)

Weak evidence from HITS-CLIP, PMID 23824327 (13):
SORD, ZNF70, PTDSS2, LFNG, PCCB, ZNF726, BZW1, POLA2, RBBP9, SFT2D2, LLGL1, SUGT1, MED17

Weak evidence from HITS-CLIP, PMID 28735896 (2):
KREMEN1, ZBTB34

Weak evidence from PAR-CLIP, PMID 20371350 (2):
AP3S2 ARPIN-AP3S2

Weak evidence from PAR-CLIP, PMID 21572407 (2):
DNAJA2, BAZ2A

Weak evidence from PAR-CLIP, PMID 23446348 (9):
- SLC28A1 (solute carrier family 28 member 1)
- TUBB8 (tubulin beta 8 class VIII)
- TMEM41B (transmembrane protein 41B)
- ARPP19 (cAMP regulated phosphoprotein 19)
- NABP1 (nucleic acid binding protein 1)
- FOXK1 (forkhead box K1)
- PDZD8 (PDZ domain containing 8)
- CALM3 (calmodulin 3)
- CALCOCO2 (calcium binding and coiled-coil domain 2)

Weak evidence from PAR-CLIP, PMID 23592263 (8):
CRTAP MGAT5B TM9SF1 GPRC5A KIF5B TTC39C TAGLN2 MAZ

Weak evidence from PAR-CLIP, PMID 24398324 (3):
- POLD3 (DNA polymerase delta 3, accessory subunit)
- RAB25 (RAB25, member RAS oncogene family)
- SPATA2 (spermatogenesis associated 2)

Weak evidence from PAR-CLIP, PMID 26701625 (9):
ZNF460, AIP, RPL41, SH3RF2, RHBDF2, EPHA2, FURIN, CLPTM1, PKM

Weak evidence from PAR-CLIP, PMID 27292025 (5):
- MICAL2 (microtubule associated monooxygenase, calponin and LIM domain containing 2)
- LIPA (lipase A, lysosomal acid type)
- RPL14 (ribosomal protein L14)
- RUBCNL (rubicon like autophagy enhancer)
- MDK (midkine)

microRNA: hsa-miR-4253
